Caption: Reaction steps of the MEP pathway of isoprenoid biosynthesis and generation of the Vγ9/Vδ2 T cell activator HMB-PP. Red colour denotes the individual enzymes involved in the pathway; green arrows depict the targets of the Dxr inhibitors fosmidomycin and FR-900098, and the IspH inhibitors 2,4-dioxo-4-phenylbutanoate (C23.07) and 4-(2,5-dimethylphenyl)-4-oxobutanoate (C23.28). Enzymes: Dxs, 1-deoxy-d-xylulose 5-phosphate (DOXP) synthase; Dxr, DOXP reductoisomerase; IspD, 2-C-methyl-d-erythritol 4-phosphate (MEP) cytidylyltransferase; IspE, 4-diphosphocytidyl-2-C-methyl-d-erythritol kinase; IspF, 2-C-methyl-d-erythritol 2,4-cyclodiphosphate (MEcPP) synthase; IspG, (E)-4-hydroxy-3-methyl-but-2-enyl pyrophosphate (HMB-PP) synthase (GcpE); IspH, HMB-PP reductase (LytB).
Paper: Immuno-antibiotics: targeting microbial metabolic pathways sensed by unconventional T cells. Matthias Eberl, et al. Immunother Adv. 2021 Jan;1(1):ltab005. PMC9327107, F1
Pathway figure: Immuno-antibiotics: targeting microbial metabolic pathways sensed by unconventional T cells
